Regulog: CcpA - Clostridia-2
Species: Clostridia-2
Database: RegPrecise 3
Biological process: Carbon catabolism; Carbohydrate metabolism
Effector: HPr, phosphocarrier protein
Regulator family: LacI
Regulator type: Transcription factor
Regulation mode: repressor (activator)
Genomes: Clostridium difficile 630 (123 genes); Clostridium bartlettii DSM 16795 (20 genes); Clostridium hiranonis DSM 13275 (22 genes)
Most common sites: AAAATAAAAATATCTT, TAGAAAAGGTTATCAT, GAGAAAAGGTTTTGTT, AGGATAACGTTATCAT, AGGAACAGGTTTACTT, AAAAAAATATTATCAT

Regulated gene orthologs, most conserved first:
- rnfC (Electron transport complex protein RnfC): 3 of 3 genomes (CD1137, CLOBAR_01505, CLOHIR_01952)
- rnfD (Electron transport complex protein RnfD): 3 of 3 genomes (CD1138, CLOBAR_01504, CLOHIR_01953)
- rnfG (Electron transport complex protein RnfG): 3 of 3 genomes (CD1139, CLOBAR_01503, CLOHIR_01954)
- rnfE (Electron transport complex protein RnfE): 3 of 3 genomes (CD1140, CLOBAR_01502, CLOHIR_01955)
- rnfA (Electron transport complex protein RnfA): 3 of 3 genomes (CD1141, CLOBAR_01501, CLOHIR_01956)
- rnfB (Electron transport complex protein RnfB): 3 of 3 genomes (CD1142, CLOBAR_01500, CLOHIR_01957)
- sigF (RNA polymerase sporulation specific sigma factor SigF): 3 of 3 genomes (CD0772, CLOBAR_01232, CLOHIR_00712)
- cggR (Central glycolytic genes regulator): 3 of 3 genomes (CD3175, CLOBAR_00380, CLOHIR_00836)
- CD2693 (putative sodium:dicarboxylate symporter): 2 of 3 genomes (CD2693, CLOHIR_01036)
- licB (PTS system, cellobiose-specific IIB component (EC 2.7.1.69)): 2 of 3 genomes (CD2884, CLOBAR_00645)
- rlmH (LSU m3Psi1915 methyltransferase RlmH): 2 of 3 genomes (CD3649, CLOBAR_00039)
- CD3664 (Aspartate aminotransferase (AspB-4) (EC 2.6.1.1)): 2 of 3 genomes (CD3664, CLOHIR_02123)
- aspB (Pyridine nucleotide-disulphide oxidoreductase family protein): 2 of 3 genomes (CD1537, CLOHIR_01291)
- brnQ (Branched-chain amino acid transport system carrier protein): 2 of 3 genomes (CD2702, CLOBAR_01893)
- grdX (GrdX protein): 2 of 3 genomes (CD2357, CLOHIR_00161)
- trxB3 (Thioredoxin reductase (EC 1.8.1.9)): 2 of 3 genomes (CD2356, CLOHIR_00162)
- tagK (1-phosphofructokinase (EC 2.7.1.56)): 2 of 3 genomes (CD3076, CLOBAR_02382)
- tagT (PTS system, fructose-specific IIBC component (EC 2.7.1.69)): 2 of 3 genomes (CD3075, CLOBAR_02383)
- gatY (Tagatose 1,6-diphosphate aldolase (EC 4.1.2.40)): 2 of 3 genomes (CD3074, CLOBAR_02384)
- spoIIAA (anti-sigma F factor antagonist (spoIIAA-2); anti sigma b factor antagonist RsbV): 2 of 3 genomes (CD0770, CLOBAR_01234)
- spoIIAB (Anti-sigma F factor (EC 2.7.11.1)): 2 of 3 genomes (CD0771, CLOBAR_01233)
- CD2791 (cell surface protein (putative S-layer protein precursor)): 2 of 3 genomes (CD2791, CLOHIR_00956)
- ptsH (Phosphocarrier protein of PTS system): 2 of 3 genomes (CD2756, CLOBAR_02362)
- gatA (PTS system, galactitol-specific IIA component (EC 2.7.1.69)): 2 of 3 genomes (CD2327, CLOHIR_00174)
- gatB (PTS system, galactitol-specific IIB component (EC 2.7.1.69)): 2 of 3 genomes (CD2326, CLOHIR_00175)
- gatC (PTS system, galactitol-specific IIC component (EC 2.7.1.69)): 2 of 3 genomes (CD2325, CLOHIR_00176)
- gatD2 (Galactitol-1-phosphate 5-dehydrogenase (EC 1.1.1.251)): 2 of 3 genomes (CD2323, CLOHIR_00177)
- ung (Uracil-DNA glycosylase, family 1): 2 of 3 genomes (CD2481, CLOBAR_02757)
- nanA (N-acetylneuraminate lyase (EC 4.1.3.3)): 2 of 3 genomes (CD2240, CLOHIR_00196)
- nanP (Predicted sialic acid transporter): 2 of 3 genomes (CD2239, CLOHIR_00197)
- spo0A (Stage 0 sporulation two-component response regulator (Spo0A)): 2 of 3 genomes (CD1214, CLOBAR_02247)
- pgi (Glucose-6-phosphate isomerase (EC 5.3.1.9)): 2 of 3 genomes (CLOBAR_00319, CLOHIR_01209)
- CD1768 (hypothetical protein): 1 of 3 genomes (CD1768)
- CD2625 (Perfringolysin O regulator protein PfoR): 1 of 3 genomes (CD2625)
- CD2795 (N-acetylmuramoyl-L-alanine amidase): 1 of 3 genomes (CD2795)
- CD2385 (Xaa-Pro dipeptidase (EC 3.4.13.9)): 1 of 3 genomes (CD2485)
- tdcB (Threonine dehydratase (EC 4.3.1.19)): 1 of 3 genomes (CD2514)
- rbsR (Ribose operon repressor): 1 of 3 genomes (CD0298)
- rbsK (Ribokinase (EC 2.7.1.15)): 1 of 3 genomes (CD0299)
- rbsB (Ribose ABC transport system, periplasmic ribose-binding protein RbsB (TC 3.A.1.2.1)): 1 of 3 genomes (CD0300)
- rbsA (Ribose ABC transport system, ATP-binding protein RbsA (TC 3.A.1.2.1)): 1 of 3 genomes (CD0301)
- rbsC (Ribose ABC transport system, permease protein RbsC (TC 3.A.1.2.1)): 1 of 3 genomes (CD0302)
- hadA (Hydroxyproline dehydratase putative): 1 of 3 genomes (CD0395)
- hadI (Benzoyl-CoA reductase subunit BadG (EC 1.3.99.15)): 1 of 3 genomes (CD0396)
- hadB (Benzoyl-CoA reductase subunit BadE (EC 1.3.99.15)): 1 of 3 genomes (CD0397)
- hadC (Subunit of oxygen-sensitive 2-hydroxyisocaproyl-CoA dehydratase): 1 of 3 genomes (CD0398)
- acdB (Butyryl-CoA dehydrogenase (EC 1.3.99.2)): 1 of 3 genomes (CD0399)
- etfB1 (Electron transfer flavoprotein, beta subunit): 1 of 3 genomes (CD0400)
- etfA1 (Electron transfer flavoprotein, alpha subunit): 1 of 3 genomes (CD0401)
- CD3218 (hypothetical protein): 1 of 3 genomes (CD3218)
- cstA (Carbon starvation protein A): 1 of 3 genomes (CD2600)
- prdA (D-proline reductase, 23 kDa subunit (EC 1.21.4.1)): 1 of 3 genomes (CD3244)
- prdB (proline reductase): 1 of 3 genomes (CD3241)
- prdC (Proline reductase proprotein, two subunits): 1 of 3 genomes (CD3240)
- prdF (Proline racemase (EC 5.1.1.4)): 1 of 3 genomes (CD3237)
- celB (PTS system, cellobiose-specific IIC component (EC 2.7.1.69)): 1 of 3 genomes (CD2883)
- celF (6-phospho-beta-glucosidase (EC 3.2.1.86)): 1 of 3 genomes (CD2882)
- CD2881 (Cellobiose phosphotransferase system YdjC-like protein): 1 of 3 genomes (CD2881)
- celC (PTS system, cellobiose-specific IIA component (EC 2.7.1.69)): 1 of 3 genomes (CD2880)
- CD0209 (probable tagatose 6-phosphate kinase): 1 of 3 genomes (CD0209)
- CD1536 (putative electron-transfer protein): 1 of 3 genomes (CD1536)
- feoA1 (Ferrous iron transport protein A): 1 of 3 genomes (CD1478)
- feoB1 (Ferrous iron transport protein B): 1 of 3 genomes (CD1479)
- grdE (Glycine reductase component B beta subunit (EC 1.21.4.2) / Glycine reductase component B alpha subunit (EC 1.21.4.2)): 1 of 3 genomes (CD2354)
- trxA2 (Thioredoxin): 1 of 3 genomes (CD2355)
- gcvPB (Glycine dehydrogenase [decarboxylating] (glycine cleavage system P2 protein) (EC 1.4.4.2)): 1 of 3 genomes (CD1657)
- ldhA (D-lactate dehydrogenase (EC 1.1.1.28)): 1 of 3 genomes (CD0394)
- CD0183 (Invasion associated protein p60): 1 of 3 genomes (CD0183)
- CD0177 (Cyclopropane-fatty-acyl-phospholipid synthase (EC 2.1.1.79)): 1 of 3 genomes (CD0177)
- dltD (Poly(glycerophosphate chain) D-alanine transfer protein DltD): 1 of 3 genomes (CD2854)
- dltA (D-alanine--poly(phosphoribitol) ligase subunit 1 (EC 6.1.1.13)): 1 of 3 genomes (CD2853)
- dltB (D-alanyl transfer protein DltB): 1 of 3 genomes (CD2852)
- dltC (D-alanine--poly(phosphoribitol) ligase subunit 2 (EC 6.1.1.13)): 1 of 3 genomes (CD2851)
- cat1 (Succinyl-CoA:coenzyme A transferase (EC 2.8.3.-)): 1 of 3 genomes (CD2343)
- sucD (Succinate-semialdehyde dehydrogenase, CoA-dependent): 1 of 3 genomes (CD2342)
- gatD (Galactitol-1-phosphate 5-dehydrogenase (EC 1.1.1.251)): 1 of 3 genomes (CD2324)
- porA (Pyruvate synthase alpha chain (EC 1.2.7.1)): 1 of 3 genomes (CD2429)
- porB (Pyruvate synthase subunit porB (EC 1.2.7.1)): 1 of 3 genomes (CD2428)
- vorA (Ketoisovalerate oxidoreductase subunit vorA (EC 1.-.-.-)): 1 of 3 genomes (CD2427)
- CD2347 (Xaa-Pro dipeptidase (EC 3.4.13.9)): 1 of 3 genomes (CD2347)
- nanE (N-acetylmannosamine-6-phosphate 2-epimerase (EC 5.1.3.9)): 1 of 3 genomes (CD2241)
- spoVS (Stage V sporulation protein required for dehydratation of the spore core and assembly of the coat (SpoVS)): 1 of 3 genomes (CD1935)
- eutH (Ethanolamine permease): 1 of 3 genomes (CD0742)
- gapN (Non-phosphorylating glyceraldehyde-3-phosphate dehydrogenase (NADP) (EC 1.2.1.9)): 1 of 3 genomes (CD0580)
- virS (virS protein): 1 of 3 genomes (CD0576)
- dapG (Aspartokinase (EC 2.7.2.4)): 1 of 3 genomes (CD1322)
- malX (PTS system, maltose and glucose-specific IIC component (EC 2.7.1.69) / PTS system, maltose and glucose-specific IIB component (EC 2.7.1.69)): 1 of 3 genomes (CD1336)
- glvG (Maltose-6'-phosphate glucosidase (EC 3.2.1.122)): 1 of 3 genomes (CD1338)
- oppB (Oligopeptide transport system permease protein OppB (TC 3.A.1.5.1)): 1 of 3 genomes (CD0853)
- oppC (Peptide ABC transporter, permease protein): 1 of 3 genomes (CD0854)
- oppA (Oligopeptide ABC transporter oligopeptide-binding protein): 1 of 3 genomes (CD0855)
- oppD (Oligopeptide transport ATP-binding protein OppD (TC 3.A.1.5.1)): 1 of 3 genomes (CD0856)
- fba (Fructose-bisphosphate aldolase class II (EC 4.1.2.13)): 1 of 3 genomes (CLOHIR_01724)
